Retromer Superfamily (Transporter Classification Database)
==========================================================

Retromer complexes function to recycle proteins including integral membrane proteins in various membrane, plasma and vacuolar membranes.
9.A.3 - The Sorting Nexin27 (SNX27)-Retromer Assembly Apparatus (RetromerAA) Family
9.A.63 - The Retromer-dependent Vacuolar Protein Sorting (R-VPS) Family